duricamidepside biosynthetic gene cluster (FunBGCs FBGC00037)

Organism: Aspergillus duricaulis CBS 481.65
Core enzymes: NR-PKS, NRPS

Genes, in cluster order
- drcA: polyketide synthase DrcA
- drcB: nonribosomal peptide synthetase DrcB

References: PMID 36223511, doi:10.1021/jacs.2c08585